EC 3.4.24.B4: matrix metalloproteinase-13 (BRENDA) (part 8 of 13)
Reaction: proteolytic degradation of proteins

IC50 (continued):
- 0.000603 mM for N2-[(7-ethoxynaphthalen-2-yl)sulfonyl]-N-hydroxy-N2-(3-methylbutyl)-D-valinamide (pH and temperature not specified in the publication); Homo sapiens [Tommasi 2011]
- 0.00062 mM for N-[4-(5-[[(1S)-1-cyclohexyl-2-(methylamino)-2-oxoethyl]carbamoyl]furan-2-yl)phenyl]-1-benzofuran-2-carboxamide (pH not specified in the publication, temperature not specified in the publication); Homo sapiens [Heim-Riether 2009]
- 0.001058 mM for 4-[(R)-carboxy-[5-(3-ethoxyphenyl)-thiophene-2-sulfonylamino]-methyl]-piperidine-1-carboxylic acid tert-butyl ester (pH 7.5); Homo sapiens [Monovich 2009]
- 0.001325 mM for 4-[(R)-(benzofuran-2-sulfonylamino)-carboxy-methyl]-piperidine-1-carboxylic acid tert-butyl ester (pH 7.5); Homo sapiens [Monovich 2009]
- 0.00155 mM for 5-[4-(acetylamino)phenyl]-N-[(1S)-1-cyclohexyl-2-(methylamino)-2-oxoethyl]furan-2-carboxamide (pH not specified in the publication, temperature not specified in the publication); Homo sapiens [Heim-Riether 2009]
- 0.0017 mM for 4-[([3-[(3-methoxybenzyl)carbamoyl]benzoyl]amino)methyl]benzoic acid (pH not specified in the publication, temperature not specified in the publication); Homo sapiens [Schnute 2010]
- 0.0024 mM for ethyl 5-[3-(methoxycarbonyl)-1-methyl-1H-pyrazol-5-yl]-1H-indole-2-carboxylate (in 100 mM Tris-HCl, pH 7.5, 100 mM NaCl, 10 mM CaCl2, and 0.05% (v/v) Brij 35, and 1% (v/v) DMSO, at 28°C); Homo sapiens [Taylor 2011]
- 0.0025 mM for ethyl 5-(1-methyl-1H-imidazol-5-yl)-1H-indole-2-carboxylate (in 100 mM Tris-HCl, pH 7.5, 100 mM NaCl, 10 mM CaCl2, and 0.05% (v/v) Brij 35, and 1% (v/v) DMSO, at 28°C); Homo sapiens [Taylor 2011]
- 0.0033 mM for 5-[3-[(acetylamino)methyl]phenyl]-N-[(1S)-1-cyclohexyl-2-(methylamino)-2-oxoethyl]furan-2-carboxamide (pH not specified in the publication, temperature not specified in the publication); Homo sapiens [Gao 2010]
- 0.003892 mM for N2-[(3,4-dimethoxyphenyl)sulfonyl]-N-hydroxy-N2-(3-methylbutyl)-D-valinamide (pH and temperature not specified in the publication); Homo sapiens [Tommasi 2011]
- 0.006 mM for N-[(1S)-1-cyclohexyl-2-(methylamino)-2-oxoethyl]-5-[4-(methylcarbamoyl)phenyl]furan-2-carboxamide (pH not specified in the publication, temperature not specified in the publication); Homo sapiens [Heim-Riether 2009]
- 0.009 mM for 4-[(R)-carboxy-[5-(3',4'-difluorophenyl)-furan-2-sulfonylamino]-methyl]-piperidine-1-carboxylic acid tert-butyl ester (pH 7.5); Homo sapiens [Monovich 2009]
- 0.0096 mM for ethyl 5-(3-methylpyridin-4-yl)-1H-indole-2-carboxylate (in 100 mM Tris-HCl, pH 7.5, 100 mM NaCl, 10 mM CaCl2, and 0.05% (v/v) Brij 35, and 1% (v/v) DMSO, at 28°C); Homo sapiens [Taylor 2011]
- 0.01 mM for N-[4-(morpholin-4-yl)butyl]-1-benzofuran-2-carboxamide (pH not specified in the publication, temperature not specified in the publication); Homo sapiens [Li 2011]
- 0.015 mM for ethyl 5-(pyridin-3-yl)-1H-indole-2-carboxylate (in 100 mM Tris-HCl, pH 7.5, 100 mM NaCl, 10 mM CaCl2, and 0.05% (v/v) Brij 35, and 1% (v/v) DMSO, at 28°C); Homo sapiens [Taylor 2011]
- 0.025 mM for 5-[3-[(4-carboxybenzyl)carbamoyl]-1-methyl-1H-pyrazol-5-yl]-1H-indole-2-carboxylic acid (in 100 mM Tris-HCl, pH 7.5, 100 mM NaCl, 10 mM CaCl2, and 0.05% (v/v) Brij 35, and 1% (v/v) DMSO, at 28°C); Homo sapiens [Taylor 2011]
- 0.026 mM for 4-[([[5-(1H-indol-5-yl)-1-methyl-1H-pyrazol-3-yl]carbonyl]amino)methyl]benzoic acid (IC50 above 0.026 mM; in 100 mM Tris-HCl, pH 7.5, 100 mM NaCl, 10 mM CaCl2, and 0.05% (v/v) Brij 35, and 1% (v/v) DMSO, at 28°C); Homo sapiens [Taylor 2011]
- 0.031 mM for ethyl 5-(acetylamino)-1H-indole-2-carboxylate (in 100 mM Tris-HCl, pH 7.5, 100 mM NaCl, 10 mM CaCl2, and 0.05% (v/v) Brij 35, and 1% (v/v) DMSO, at 28°C); Homo sapiens [Taylor 2011]
- 0.039 mM for ethyl 5-carbamoyl-1H-indole-2-carboxylate (in 100 mM Tris-HCl, pH 7.5, 100 mM NaCl, 10 mM CaCl2, and 0.05% (v/v) Brij 35, and 1% (v/v) DMSO, at 28°C); Homo sapiens [Taylor 2011]
- 0.05 mM for N-[(1S)-1-cyclohexyl-2-(methylamino)-2-oxoethyl]-5-(4-phenoxyphenyl)furan-2-carboxamide (pH not specified in the publication, temperature not specified in the publication); Homo sapiens [Heim-Riether 2009]
- 0.082 mM for ethyl 5-(pyridin-4-yl)-1H-indole-2-carboxylate (in 100 mM Tris-HCl, pH 7.5, 100 mM NaCl, 10 mM CaCl2, and 0.05% (v/v) Brij 35, and 1% (v/v) DMSO, at 28°C); Homo sapiens [Taylor 2011]
- 0.097 mM for ethyl 5-[(methylsulfonyl)amino]-1H-indole-2-carboxylate (in 100 mM Tris-HCl, pH 7.5, 100 mM NaCl, 10 mM CaCl2, and 0.05% (v/v) Brij 35, and 1% (v/v) DMSO, at 28°C); Homo sapiens [Taylor 2011]
- 0.1 mM for (2Z,5E)-2-(1,2-benzothiazol-3-ylimino)-5-(2-methoxybenzylidene)-1,3-thiazolidin-4-one (IC50 above 0.1 mM, pH and temperature not specified in the publication); Homo sapiens [Vicini 2011]
- 0.1 mM for (2Z,5E)-2-(1,2-benzothiazol-3-ylimino)-5-(3-methoxybenzylidene)-1,3-thiazolidin-4-one (IC50 above 0.1 mM, pH and temperature not specified in the publication); Homo sapiens [Vicini 2011]
- 0.22 mM for N-[2-(4,5-dihydro-1,3-oxazol-2-yl)-1H-indol-5-yl]acetamide (in 100 mM Tris-HCl, pH 7.5, 100 mM NaCl, 10 mM CaCl2, and 0.05% (v/v) Brij 35, and 1% (v/v) DMSO, at 28°C); Homo sapiens [Taylor 2011]
- 0.5 mM for 2-butanoyl-1H-indole-5-carboxamide (IC50 above 0.5 mM, in 100 mM Tris-HCl, pH 7.5, 100 mM NaCl, 10 mM CaCl2, and 0.05% (v/v) Brij 35, and 1% (v/v) DMSO, at 28°C); Homo sapiens [Taylor 2011]
- 0.5 mM for ethyl 5-(pyridin-2-yl)-1H-indole-2-carboxylate (IC50 above 0.5 mM, in 100 mM Tris-HCl, pH 7.5, 100 mM NaCl, 10 mM CaCl2, and 0.05% (v/v) Brij 35, and 1% (v/v) DMSO, at 28°C); Homo sapiens [Taylor 2011]
- 0.5 mM for ethyl 5-phenyl-1H-indole-2-carboxylate (IC50 above 0.5 mM, in 100 mM Tris-HCl, pH 7.5, 100 mM NaCl, 10 mM CaCl2, and 0.05% (v/v) Brij 35, and 1% (v/v) DMSO, at 28°C); Homo sapiens [Taylor 2011]
- 0.5 mM for N2-ethyl-1H-indole-2,5-dicarboxamide (IC50 above 0.5 mM, in 100 mM Tris-HCl, pH 7.5, 100 mM NaCl, 10 mM CaCl2, and 0.05% (v/v) Brij 35, and 1% (v/v) DMSO, at 28°C); Homo sapiens [Taylor 2011]

KM:
- steady-state kinetics analysis, overview; Homo sapiens, Rattus norvegicus, Bos taurus [Baragi 2009]
- for gelatin (Km value is 0.136 mg/ml, pH 8.0, 37°C); Cervus nippon [Zhang 2016]

Specific activity:
- activity of enzyme and enzyme fragment with synthetic peptide substrates; Homo sapiens [Knaeuper 1997]
- substrate specificity; Homo sapiens [Deng 2000]

Function:
- ALK1 and Alk5 are involved in MMP-13 activity regulation, age-related shift in ALK1/ALK5 ratio in murine cartilage. A change in balance between ALK5 and ALK1 receptors in chondrocytes causes changes in MMP-13 expression, thereby causing an osteoarthritis-like phenotype; Mus musculus [Blaney Davidson 2009]
- MMP-13 expression is increased in rheumatoid arthritis and osteoarthritis; Homo sapiens [Hayashida 2009]
- MMP-13 levels in vitro and extracellular matrix remodeling in vitro and in vivo are linked to changes in SOX9 subcellular localization, loss of MMP-13 or IKKalpha leads to the nuclear localization of SOX9. IKKalpha ablation in articular chondrocytes stabilizes their extracellular matrix by posttranscriptionally suppressing MMP-13 activity, thereby blocking their differentiation and maintaining them in an early periarticular-like state; Homo sapiens [Borzi 2010]
- MMP-13 overexpression in stromal tissue of non-nevoid basal cell carcinoma syndrome-associated keratocyst odontogenic tumours explains the higher aggressiveness of these cysts; Homo sapiens [Leonardi 2010]
- MMP-13 transcriptional regulation, overview; Homo sapiens [Tan 2009a]
- MMP13 involvement in age-related macular degeneration; Homo sapiens [Lecomte 2011]
- Obedience in the expression of MMP-13 as extracellular matrix remodelling executioner from the activation state of mechano-transducing molecules. The transcription factor c-fos is a constituent of the AP1-complex addressing the MMP-13 promotor. Role of activated MAP-kinases pp38 and pp42/44 in strain-induced expression of the active form of MMP-13, activated, phosphorylated p42/44 and p38 are responsible for the expression of MMP-13, overview; Homo sapiens [Ziegler 2010]
- age-related accumulation of advanced glycation end products can activate chondrocytes and induce the production of proinflammatory cytokines and matrix metalloproteinases; Homo sapiens [Rasheed 2009]
- angiotensin II promotes a stable fibrotic phenotype by inducing severe intra-plaque hemorrhages, characterized by increased degradation of interstitial collagen I via an MMP13 or MMP8-mediated mechanism, overview; Mus musculus [Cheng 2009]
- cartilage ALK1 is highly correlated with MMP-13 expression, whereas ALK5 correlates with aggrecan and collagen type II expression. Strong correlation between ALK1 and MMP-13 expression in human cartilage; Homo sapiens [Blaney Davidson 2009]
- cartilage structural damage in osteoarthritis in mice is dependent on MMP13 activity; Mus musculus [Li 2011]
- chloramphenicol-induced MMP-13 expression is strongly associated with metastatic capacity of solid-tumor cells; Homo sapiens [Li 2010]
- clinical outcomes of periodontal treatment and gingival crevicular fluid MMP-13 levels in MMP-13 genotype subjects, overview; Homo sapiens [Pirhan 2009]
- down-regulation of MMP13, Birc2, or Birc3 results in reduced tumor growth when transplanted into immunodeficient recipient mice, high MMP13 expression enhances osteosarcoma cell survival; Mus musculus [Ma 2009]
- down-regulation of MMP13, Birc2, or Birc3 results in reduced tumor growth, while high MMP13 expression enhances osteosarcoma cell survival; Homo sapiens [Ma 2009]
- high MMP13 expression is correlated with poor prognosis and reduced median overall survival in patients with head and neck cancer. High MMP13 levels in patients with salivary gland cancer are also associated with poor survival. And high levels of tumor-derived MMP13 correlate with poor prognosis in invasive breast cancer and reduced overall survival; Homo sapiens [Li 2011]
- in addition to phosphorylation of Elk-1, dynamic posttranslational modification of Elk-1 by small ubiquitin-related modifier, SUMO, serves as an important mechanism through which MMP-13 gene expression is regulated; Homo sapiens [Im 2009]
- kinetics of MMP13 mRNA expression and tumor-induced osteolysis; Mus musculus [Nannuru 2010]
- lack of transcription-translation coupling on MMP-13 expression in experimental periodontal disease; Rattus norvegicus [Emingil 2010]
- matrix metalloproteinase-13 expression associates to cisplatin resistance in head and neck cancer cell lines; Homo sapiens [Ansell 2009]
- miRNAs miR-140 and miR-27a act as regulators of the MMP-13 and IGFBP-5 genes, expression regulation in normal and osteoarthritic chondrocytes, detailed overview; Homo sapiens [Tardif 2009]
- osteoarthritis, involving MMP-13, is a degenerative joint disease characterized by the erosion of articular cartilage leading to pain and reduced mobility; Homo sapiens [Schnute 2010]
- potential role of MMP13 in choroidal angiogenesis in a murine model of laser-induced ocular neovascularisation. Deficiency of Mmp13 impaires choroidal neovascularization formation which is fully restored by wild-type bone marrow engraftment and partially rescued by several injections of wild-type mesenchymal stem cells. Mmp13 deficiency not only affects vessel recruitment, but also impairs their maturation through pericyte coverage; Mus musculus [Lecomte 2011]
- protective effects of tetracycline compounds are more pronounced in synoviocytes than cartilage, and following minocycline compared to doxycycline, molecular mechanism of action, overview; Homo sapiens [Fortier 2010]
- the ING2-HDAC1-mSin3A complex members regulates expression of MMP13. Upregulation of ING2 is associated with colon cancer and MMP13-dependent cellular invasion; Homo sapiens [Kumamoto 2009]
- interleukin-1beta-induced activation of signal transduction pathways associated with the expression of MMP-13 downregulates the expression of miR-27b micro-RNA. Thus, miR-27b may play a role in regulating the expression of MMP-13 in human chondrocytes, with negative regulation of miR-27b expression by activation of NF-kappaB; Homo sapiens [Akhtar 2010]
- malfunction (knockdown of MMP13 strongly enhances pigmentation of melanocytes); Mus musculus, Homo sapiens [Meierjohann 2010]
- metabolism (interleukin-1beta treatment induces COX-2 and MMP-13 expressions in association with activation of ERKs, p38 MAPK, JNKs, and NF-kappaB in skin fibroblasts. Phorbol-12-myristate-13-acetate treatment also induces COX-2 and MMP-13 expressions in association with p38 MAPK activation. Glucosamine-hydrochloride differentially downregulates COX-2 andMMP-13 expression in the interleukin-1beta- or phorpbol-12-myristate-13-acetate-treated skin fibroblasts via the p38 MAPK-independent COX-2 translational inhibition and the p38 MAPK-dependent MMP-13 transcriptional suppression, respectively); Homo sapiens [Hong 2009]
- metabolism (the activation of MMP-13 expression by T3 is in a competitive balance with the regulation of osteocalcin expression, overview); Mus musculus [Varga 2009]
- metabolism (the prodomain of MMP13 determines autoactivation of MMP13 and intracellular degradation of MMP13); Mus musculus, Homo sapiens [Lausch 2009]
- physiological function (MMP-13 activity is necessary for normal skeletal development and plays a central role in cartilage degeneration associated with osteoarthritis); Homo sapiens [Zhang 2010]
- physiological function (MMP-13 acts as an inflammatory mediator in age-related osteoarthritis); Homo sapiens [Rasheed 2009]
- physiological function (MMP-13 can initiate bone resorption and activate proMMP-9 in vitro, and both these MMPs are widely implicated in tissue destruction associated with chronic periodontitis, with proteolytic roles of MMP-13 during progression of chronic periodontitis, overview); Homo sapiens [Hernandez Rios 2009]
- physiological function (MMP-13 efficiently degrades proteoglycans and type II collagen in articular cartilage and may therefore play a central role in articular cartilage degradation); Homo sapiens [Hayashida 2009]
- physiological function (MMP-13 in involved in periodontitis); Homo sapiens [Tabuchi 2009]
- physiological function (MMP-13 is a key enzyme implicated in the degradation of the extracellular matrix in osteoarthritis); Homo sapiens [Nuti 2009]
- physiological function (MMP-13 is a key regulator involved in cancer, cellular movement, connective tissue disorders, and in cellular growth and proliferation, cellular assembly and organization, cellular movement, hierarchical cluster analysis of key regulator genes, overview); Homo sapiens [Ansell 2009]
- physiological function (MMP-13 is a matrix metalloproteinase that is important for bone development and remodelling); Mus musculus [Varga 2009]
- physiological function (MMP-13 is a proteolytic enzyme that plays a key role in degradation and remodelling of host extracellular matrix proteins); Ictalurus punctatus [Jiang 2010]
- physiological function (MMP-13 is involved in extracellular matrix remodeling); Salmo salar [Wargelius 2010]
- physiological function (MMP-13 is involved in the degradation of extracellular matrix in many kinds of tissues. MMP-13 is an important factor leading to the disorganization of ZO-1, destruction of ZO-1 tight junction protein, and hyperpermeablility of blood-brain barrier in response to hypoxia. Hypoxia-induced MMP-13 expression in astrocytes enhances paracellular permeability of brain endothelial cells); Rattus norvegicus [Lu 2009]
- physiological function (MMP-13 is involved in the formation of oral sulcus); Mus musculus [Fukui 2010]
- physiological function (MMP-13 is involved in the mechano-transduction in periodontal ligament cells, that is crucial for physiological and orthodontic tooth movement-associated periodontal remodelling); Homo sapiens [Ziegler 2010]
- physiological function (MMP-13 loss associated with impaired extracellular matrix remodeling disrupts chondrocyte differentiation by concerted effects on multiple regulatory factors. MMP-13 loss alone impedes the differentiation of primary chondrocyte micromasses by inhibiting the expression or activation of multiple regulatory factors including runt-related transcription factor 2, RUNX-2, vascular endothelial growth factor, VEGF, and beta-catenin, and enhances chondrocyte viability. The inhibitory effects of MMP-13 ablation on several principal regulators of chondrocyte maturation toward a hypertrophic-like state occurr in conjunction with diminished type X collagen expression); Homo sapiens [Borzi 2010]
- physiological function (MMP-13 may play an important role in angiogenesis); Homo sapiens [Kim 2010]
- physiological function (MMP-13 participate in the bone-remodeling mechanism involving the platelet-derived growth factor receptor); Mus musculus [Yang 2009]
- physiological function (MMP-13 plays a critical role in parathyroid hormone-induced bone resorption); Rattus norvegicus [Selvamurugan 2009]
- physiological function (MMP13 affects the keratinocyte migration in the skin, overview. Connective tissue growth factor, CTGF, blocks angiogenic activity of vascular epithelial growth factor, VEGF, by complex formation, and MMP13 re-activates VEGF activity through selective cleavage of CTGF in the complex); Mus musculus [Hattori 2009]
- physiological function (MMP13 catalyzes the degradation of extracellular matrix components in the growth plate and at the same time cleaves and releases biologically active molecules stored in the extracellular matrix, such as the vascular endothelial growth factor A); Homo sapiens [Lausch 2009]
- physiological function (MMP13 catalyzes the degradation of extracellular matrix components in the growth plate and at the same time cleaves and releases biologically active molecules stored in the extracellular matrix, such as the vascular endothelial growth factor A. In mice, ablation of Mmp9, Mmp13, or both Mmp9 and Mmp13 causes severe distortion of the metaphyseal growth plate); Mus musculus [Lausch 2009]
- physiological function (MMP13 has an essential role in highly malignant and invasive growth in skin squamous cell carcinoma. Lack of host MMP13 strongly impairs implanted tumour growth of malignant skin squamous cell carcinoma cells, leading to small, mostly avascular cysts. MMP13 is essential for maintenance of angiogenesis and for invasion); Mus musculus [Lederle 2010]
- physiological function (MMP13 mediates cell proliferation in melanocytes and melanoma cells. Growth stimuli are mediated via MMP13 in melanocytes and melanoma); Mus musculus, Homo sapiens [Meierjohann 2010]
- physiological function (MMP13 plays a critical role in the redifferentiation phase of kidney development. Potential role of MMP13 in endochondral and intramembranous ossification, with a functional role in skeletal development. MMP13 plays a significant role in the cartilage collagen degradation that occurs in osteoarthritis, and a pathological role of the degradative MMP13 enzyme in rheumatoid arthritis. The catalytic activity of MMP13 may play a role in the high invasion capacity of these cancer cells. Degradation of basement membrane is thought to be an early and critical event influencing tumor invasion and metastasis. MMP13 plays a role in proteolytic activity in invasive malignant growth); Homo sapiens [Li 2011]
- physiological function (functional role of MMP13 in tumor-induced osteolysis, MMP-13 regulates mammary tumor-induced osteolysis by activating MMP9 and transforming growth factor-beta signaling at the tumor-bone interface); Mus musculus [Nannuru 2010]
- physiological function (in a larval zebrafish model, glucose treatment induces sensory axon degeneration, which is mediated by ROS formation in the skin, and ROS-dependent MMP13 activation. Glucose-induced sensory axon degeneration is prevented upon pharmacological inhibition of ROS with N-acetylcysteine, and upon pharmacological MMP13 inhibition); Danio rerio [Waldron 2018]
- physiological function (inhibition of MMP-13 reduces resorptive activity of the cells indicating that MMP-13 likely plays an important role in bone giant cell tumor. Mesenchymal stromal cells and the multinucleated giant cells cell-cell cooperation involves giant cell-derived cytokine up-regulation of MMP-13 in the stromal cells, which in turn assists the giant cells in bone resorption); Mus musculus, Homo sapiens [Mak 2010]
- physiological function (involvement of MMP-13 and upregulation in the Cyr61-directed chondrosarcoma cells migration, the upregulation of MMP-13 is antagonized by decoy agonist AP-1-binding site, AP-1 oligonucleotide, but not by NF-kappaB oligonucleotide or scrambled oligonucleotide, as well as by RGD, PD98059 and FAK(Y397F) and ERK2 mutant); Homo sapiens [Tan 2009a]
- physiological function (neuropathy is reversed upon injection of MMP13 inhibitor into obese mice on a high-fat/high sugar diet); Mus musculus [Waldron 2018]
- physiological function (tMMP-13 is responsible for cartilage proteoglycan degradation in rat synovial joints); Rattus norvegicus [Kimura 2009]
- physiological function (the MMP-13 knockout phenotype, which is due to an inability of chondrocytes to exit the growth plate, resolves completely by 12 weeks of age, suggesting that other (collagen degrading) proteases can at least partially functionally substitute for MMP13 in this developmental role); Mus musculus [Li 2011]
- physiological function MMPs are important regulators of tissue remodeling and repair; Homo sapiens [Akhtar 2010]

References:
[Knaeuper 1997] Knaeuper, V.; Cowell, S.; Smith, B.; Lopez-Otin, C.; O'Shea, M.; Morris, H.; Zardi, L.; Murphy, G. The role of the C-terminal domain of human collagenase-3 (MMP-13) in the activation of procollagenase-3, substrate specificity, and tissue inhibitor of metalloproteinase interaction (1997), J. Biol. Chem., 272, 7608-7616.
[Deng 2000] Deng, S.J.; Bickett, D.M.; Mitchell, J.L.; Lambert, M.H.; Blackburn, R.K.; Carter, H.L., 3rd; Neugebauer, J.; Pahel, G.; Weiner, M.P.; Moss, M.L. Substrate specificity of human collagenase 3 assessed using a phage-displayed peptide library (2000), J. Biol. Chem., 275, 31422-31427.
[Monovich 2009] Monovich, L.G.; Tommasi, R.A.; Fujimoto, R.A.; Blancuzzi, V.; Clark, K.; Cornell, W.D.; Doti, R.; Doughty, J.; Fang, J.; Farley, D.; Fitt, J.; Ganu, V.; Goldberg, R.; Goldstein, R.; Lavoie, S.; Kulathila, R.; Macchia, W.; Parker, D.T.; Melton, R.; OByrne, E.; Pastor, G.; Pellas, T.; Quadros, E.; Reel, N. Discovery of potent, selective, and orally active carboxylic acid based inhibitors of matrix metalloproteinase-13 (2009), J. Med. Chem., 52, 3523-3538.
[Ansell 2009] Ansell, A.; Jerhammar, F.; Ceder, R.; Grafstroem, R.; Grenman, R.; Roberg, K. Matrix metalloproteinase-7 and -13 expression associate to cisplatin resistance in head and neck cancer cell lines (2009), Oral Oncol., 45, 866-871.
[Lausch 2009] Lausch, E.; Keppler, R.; Hilbert, K.; Cormier-Daire, V.; Nikkel, S.; Nishimura, G.; Unger, S.; Spranger, J.; Superti-Furga, A.; Zabel, B. Mutations in MMP9 and MMP13 determine the mode of inheritance and the clinical spectrum of metaphyseal anadysplasia (2009), Am. J. Hum. Genet., 85, 168-178.
[Hattori 2009] Hattori, N.; Mochizuki, S.; Kishi, K.; Nakajima, T.; Takaishi, H.; DArmiento, J.; Okada, Y. MMP-13 plays a role in keratinocyte migration, angiogenesis, and contraction in mouse skin wound healing (2009), Am. J. Pathol., 175, 533-546.
[Fukui 2010] Fukui, T.; Suga, T.; Iida, R.H.; Morito, M.; Luan, X.; Diekwisch, T.G.; Nakamura, Y.; Yamane, A. BMP-2 regulates the formation of oral sulcus in mouse tongue by altering the balance between TIMP-1 and MMP-13 (2010), Anat. Rec. (Hoboken), 293, 1408-1415.
[Emingil 2010] Emingil, G.; Afacan, B.; Tervahartiala, T.; Toez, H.; Atilla, G.; Sorsa, T. GCF and serum myeloperoxidase and matrix metalloproteinase-13 levels in renal transplant patients (2010), Arch. Oral Biol., 55, 719-727.
[Rasheed 2009] Rasheed, Z.; Anbazhagan, A.N.; Akhtar, N.; Ramamurthy, S.; Voss, F.R.; Haqqi, T.M. Green tea polyphenol epigallocatechin-3-gallate inhibits advanced glycation end product-induced expression of tumor necrosis factor-alpha and matrix metalloproteinase-13 in human chondrocytes (2009), Arthritis Res. Ther., 11, R71.
[Baragi 2009] Baragi, V.M.; Becher, G.; Bendele, A.M.; Biesinger, R.; Bluhm, H.; Boer, J.; Deng, H.; Dodd, R.; Essers, M.; Feuerstein, T. et al. A new class of potent matrix metalloproteinase 13 inhibitors for potential treatment of osteoarthritis: Evidence of histologic and clinical efficacy without musculoskeletal toxicity in rat models (2009), Arthritis Rheum., 60, 2008-2018.
[Hayashida 2009] Hayashida, M.; Okazaki, K.; Fukushi, J.; Sakamoto, A.; Iwamoto, Y. CCAAT/enhancer binding protein beta mediates expression of matrix metalloproteinase 13 in human articular chondrocytes in inflammatory arthritis (2009), Arthritis Rheum., 60, 708-716.
[Akhtar 2010] Akhtar, N.; Rasheed, Z.; Ramamurthy, S.; Anbazhagan, A.N.; Voss, F.R.; Haqqi, T.M. MicroRNA-27b regulates the expression of matrix metalloproteinase 13 in human osteoarthritis chondrocytes (2010), Arthritis Rheum., 62, 1361-1371.
[Borzi 2010] Borzi, R.M.; Olivotto, E.; Pagani, S.; Vitellozzi, R.; Neri, S.; Battistelli, M.; Falcieri, E.; Facchini, A.; Flamigni, F.; Penzo, M.; Platano, D.; Santi, S.; Facchini, A.; Marcu, K.B. Matrix metalloproteinase 13 loss associated with impaired extracellular matrix remodeling disrupts chondrocyte differentiation by concerted effects on multiple regulatory factors (2010), Arthritis Rheum., 62, 2370-2381.
[Cheng 2009] Cheng, C.; Tempel, D.; van Haperen, R.; van Damme, L.; Alguer, M.; Krams, R.; de Crom, R. Activation of MMP8 and MMP13 by angiotensin II correlates to severe intra-plaque hemorrhages and collagen breakdown in atherosclerotic lesions with a vulnerable phenotype (2009), Atherosclerosis, 204, 26-33.
[Heim-Riether 2009] Heim-Riether, A.; Taylor, S.J.; Liang, S.; Gao, D.A.; Xiong, Z.; Michael August, E.; Collins, B.K.; Farmer, B.T.; Haverty, K.; Hill-Drzewi, M.; Junker, H.D.; Mariana Margarit, S.; Moss, N.; Neumann, T.; Proudfoot, J.R.; Keenan, L.S.; Sekul, R.; Zhang, Q.; Li, J.; Farrow, N.A. Improving potency and selectivity of a new class of non-Zn-chelating MMP-13 inhibitors (2009), Bioorg. Med. Chem. Lett., 19, 5321-5324.
[Gao 2010] Gao, D.A.; Xiong, Z.; Heim-Riether, A.; Amodeo, L.; August, E.M.; Cao, X.; Ciccarelli, L.; Collins, B.K.; Harrington, K.; Haverty, K.; Hill-Drzewi, M.; Li, X.; Liang, S.; Margarit, S.M.; Moss, N.; Nagaraja, N.; Proudfoot, J.; Roman, R.; Schlyer, S.; Keenan, L.S.; Taylor, S.; Wellenzohn, B.; Wiedenmayer, D.; Li, J.; Farrow, N.A. SAR studies of non-zinc-chelating MMP-13 inhibitors: improving selectivity and metabolic stability (2010), Bioorg. Med. Chem. Lett., 20, 5039-5043.
[Schnute 2010] Schnute, M.E.; OBrien, P.M.; Nahra, J.; Morris, M.; Howard Roark, W.; Hanau, C.E.; Ruminski, P.G.; Scholten, J.A.; Fletcher, T.R.; Hamper, B.C.; Carroll, J.N.; Patt, W.C.; Shieh, H.S.; Collins, B.; Pavlovsky, A.G.; Palmquist, K.E.; Aston, K.W.; Hitchcock, J.; Rogers, M.D.; McDonald, J.; Johnson, A.R.; Munie, G.E. Discovery of (pyridin-4-yl)-2H-tetrazole as a novel scaffold to identify highly selective matrix metalloproteinase-13 inhibitors for the treatment of osteoarthritis (2010), Bioorg. Med. Chem. Lett., 20, 576-580.
[Ziegler 2010] Ziegler, N.; Alonso, A.; Steinberg, T.; Woodnutt, D.; Kohl, A.; Muessig, E.; Schulz, S.; Tomakidi, P. Mechano-transduction in periodontal ligament cells identifies activated states of MAP-kinases p42/44 and p38-stress kinase as a mechanism for MMP-13 expression (2010), BMC Cell Biol., 11, 10.
[Tardif 2009] Tardif, G.; Hum, D.; Pelletier, J.; Duval, N.; Martel-Pelletier, J. Regulation of the IGFBP-5 and MMP-13 genes by the microRNAs miR-140 and miR-27a in human osteoarthritic chondrocytes (2009), BMC Musculoskelet. Disord., 10, 148.
[Ma 2009] Ma, O.; Cai, W.W.; Zender, L.; Dayaram, T.; Shen, J.; Herron, A.J.; Lowe, S.W.; Man, T.K.; Lau, C.C.; Donehower, L.A. MMP13, Birc2 (cIAP1), and Birc3 (cIAP2), amplified on chromosome 9, collaborate with p53 deficiency in mouse osteosarcoma progression (2009), Cancer Res., 69, 2559-2567.
[Nannuru 2010] Nannuru, K.C.; Futakuchi, M.; Varney, M.L.; Vincent, T.M.; Marcusson, E.G.; Singh, R.K. Matrix metalloproteinase (MMP)-13 regulates mammary tumor-induced osteolysis by activating MMP9 and transforming growth factor-beta signaling at the tumor-bone interface (2010), Cancer Res., 70, 3494-3504.
[Tan 2009a] Tan, T.W.; Yang, W.H.; Lin, Y.T.; Hsu, S.F.; Li, T.M.; Kao, S.T.; Chen, W.C.; Fong, Y.C.; Tang, C.H. Cyr61 increases migration and MMP-13 expression via alphavbeta3 integrin, FAK, ERK and AP-1-dependent pathway in human chondrosarcoma cells (2009), Carcinogenesis, 30, 258-268.
[Lederle 2010] Lederle, W.; Hartenstein, B.; Meides, A.; Kunzelmann, H.; Werb, Z.; Angel, P.; Mueller, M.M. MMP13 as a stromal mediator in controlling persistent angiogenesis in skin carcinoma (2010), Carcinogenesis, 31, 1175-1184.
[Lecomte 2011] Lecomte, J.; Louis, K.; Detry, B.; Blacher, S.; Lambert, V.; Bekaert, S.; Munaut, C.; Paupert, J.; Blaise, P.; Foidart, J.M.; Rakic, J.M.; Krane, S.M.; Noel, A. Bone marrow-derived mesenchymal cells and MMP13 contribute to experimental choroidal neovascularization (2011), Cell. Mol. Life Sci., 68, 677-686.
[Jiang 2010] Jiang, Y.; Abernathy, J.W.; Peatman, E.; Liu, H.; Wang, S.; Xu, D.H.; Kucuktas, H.; Klesius, P.; Liu, Z. Identification and characterization of matrix metalloproteinase-13 sequence structure and expression during embryogenesis and infection in channel catfish (Ictalurus punctatus) (2010), Dev. Comp. Immunol., 34, 590-597.
[Varga 2009] Varga, F.; Rumpler, M.; Spitzer, S.; Karlic, H.; Klaushofer, K. Osteocalcin attenuates T3- and increases vitamin D3-induced expression of MMP-13 in mouse osteoblasts (2009), Endocr. J., 56, 441-450.
[Selvamurugan 2009] Selvamurugan, N.; Shimizu, E.; Lee, M.; Liu, T.; Li, H.; Partridge, N.C. Identification and characterization of Runx2 phosphorylation sites involved in matrix metalloproteinase-13 promoter activation (2009), FEBS Lett., 583, 1141-1146.
[Mak 2010] Mak, I.W.; Seidlitz, E.P.; Cowan, R.W.; Turcotte, R.E.; Popovic, S.; Wu, W.C.; Singh, G.; Ghert, M. Evidence for the role of matrix metalloproteinase-13 in bone resorption by giant cell tumor of bone (2010), Hum. Pathol., 41, 1320-1329.
[Kumamoto 2009] Kumamoto, K.; Fujita, K.; Kurotani, R.; Saito, M.; Unoki, M.; Hagiwara, N.; Shiga, H.; Bowman, E.D.; Yanaihara, N.; Okamura, S.; Nagashima, M.; Miyamoto, K.; Takenoshita, S.; Yokota, J.; Harris, C.C. ING2 is upregulated in colon cancer and increases invasion by enhanced MMP13 expression (2009), Int. J. Cancer, 125, 1306-1315.
[Wargelius 2010] Wargelius, A.; Fjelldal, P.; Grini, A.; Gil-Martens, L.; Kvamme, B.; Hansen, T. MMP-13 (Matrix MetalloProteinase 13) expression might be an indicator for increased ECM remodeling and early signs of vertebral compression in farmed Atlantic salmon (Salmo salar L.) (2010), J. Appl. Ichthyol., 26, 366-371.
[Yang 2009] Yang, C.M.; Hsieh, H.L.; Yao, C.C.; Hsiao, L.D.; Tseng, C.P.; Wu, C.B. Protein kinase C-delta transactivates platelet-derived growth factor receptor-alpha in mechanical strain-induced collagenase 3 (matrix metalloproteinase-13) expression by osteoblast-like cells (2009), J. Biol. Chem., 284, 26040-26050.
[Lu 2009] Lu, D.Y.; Yu, W.H.; Yeh, W.L.; Tang, C.H.; Leung, Y.M.; Wong, K.L.; Chen, Y.F.; Lai, C.H.; Fu, W.M. Hypoxia-induced matrix metalloproteinase-13 expression in astrocytes enhances permeability of brain endothelial cells (2009), J. Cell. Physiol., 220, 163-173.
[Hernandez Rios 2009] Hernandez Rios, M.; Sorsa, T.; Obregon, F.; Tervahartiala, T.; Valenzuela, M.A.; Pozo, P.; Dutzan, N.; Lesaffre, E.; Molas, M.; Gamonal, J. Proteolytic roles of matrix metalloproteinase (MMP)-13 during progression of chronic periodontitis: initial evidence for MMP-13/MMP-9 activation cascade (2009), J. Clin. Periodontol., 36, 1011-1017.
[Pirhan 2009] Pirhan, D.; Atilla, G.; Emingil, G.; Tervahartiala, T.; Sorsa, T.; Berdeli, A. MMP-13 promoter polymorphisms in patients with chronic periodontitis: effects on GCF MMP-13 levels and outcome of periodontal therapy (2009), J. Clin. Periodontol., 36, 474-481.
[Hong 2009] Hong, H.; Park, Y.K.; Choi, M.S.; Ryu, N.H.; Song, D.K.; Suh, S.I.; Nam, K.Y.; Park, G.Y.; Jang, B.C. Differential down-regulation of COX-2 and MMP-13 in human skin fibroblasts by glucosamine-hydrochloride (2009), J. Dermatol. Sci., 56, 43-50.
[Blaney Davidson 2009] Blaney Davidson, E.N.; Remst, D.F.; Vitters, E.L.; van Beuningen, H.M.; Blom, A.B.; Goumans, M.J.; van den Berg, W.B.; van der Kraan, P.M. Increase in ALK1/ALK5 ratio as a cause for elevated MMP-13 expression in osteoarthritis in humans and mice (2009), J. Immunol., 182, 7937-7945.
[Nuti 2009] Nuti, E.; Casalini, F.; Avramova, S.I.; Santamaria, S.; Cercignani, G.; Marinelli, L.; La Pietra, V.; Novellino, E.; Orlandini, E.; Nencetti, S.; Tuccinardi, T.; Martinelli, A.; Lim, N.H.; Visse, R.; Nagase, H.; Rossello, A. N-O-isopropyl sulfonamido-based hydroxamates: design, synthesis and biological evaluation of selective matrix metalloproteinase-13 inhibitors as potential therapeutic agents for osteoarthritis (2009), J. Med. Chem., 52, 4757-4773.
[Fortier 2010] Fortier, L.A.; Motta, T.; Greenwald, R.A.; Divers, T.J.; Mayr, K.G. Synoviocytes are more sensitive than cartilage to the effects of minocycline and doxycycline on IL-1alpha and MMP-13-induced catabolic gene responses (2010), J. Orthop. Res., 28, 522-528.
[Tabuchi 2009] Tabuchi, S.; Sakuta, T.; Oyama, T.; Tokuda, M.; Tatsuyama, S.; Kajihara, T.; Nagaoka, S.; Beppu, M.; Sugihara, K.; Ikebe, T.; Shirasuna, K.; Torii, M. Runt-related gene 2 is involved in the inhibition of matrix metalloproteinase-13 expression by roxithromycin in human gingival epithelial cell cultures (2009), J. Periodontal Res., 44, 283-288.
[Kimura 2009] Kimura, H.; Yukitake, H.; Suzuki, H.; Tajima, Y.; Gomaibashi, K.; Morimoto, S.; Funabashi, Y.; Yamada, K.; Takizawa, M. The chondroprotective agent ITZ-1 inhibits interleukin-1beta-induced matrix metalloproteinase-13 production and suppresses nitric oxide-induced chondrocyte death (2009), J. Pharmacol. Sci., 110, 201-211.
[Li 2011] Li, J.J.; Johnson, A.R. Selective MMP13 inhibitors (2011), Med. Res. Rev., 31, 863-894.
[Im 2009] Im, H.; Sharrocks, A.; Lin, X.; Yan, D.; Kim, J.; Van Wijnen, A.; Hipskind, R. Basic fibroblast growth factor induces matrix metalloproteinase-13 via eRK MAP kinase-altered phosphorylation and sumoylation of Elk-1 in human adult articular chondrocytes (2009), Open Access Rheumatol., 1, 151-161.
[Leonardi 2010] Leonardi, R.; Matthews, J.B.; Caltabiano, R.; Greco, M.; Lombardo, C.; Loreto, C.; Santarelli, A.; Muzio, L.L. MMP-13 expression in keratocyst odontogenic tumour associated with NBCCS and sporadic keratocysts (2010), Oral Dis., 16, 795-800.
[Kim 2010] Kim, K.S.; Choi, H.M.; Lee, Y.A.; Choi, I.A.; Lee, S.H.; Hong, S.J.; Yang, H.I.; Yoo, M.C. Expression levels and association of gelatinases MMP-2 and MMP-9 and collagenases MMP-1 and MMP-13 with VEGF in synovial fluid of patients with arthritis (2010), Rheumatol. Int., 31, 543-547.
[Li 2010] Li, C.H.; Cheng, Y.W.; Liao, P.L.; Yang, Y.T.; Kang, J.J. Chloramphenicol causes mitochondrial stress, decreases ATP biosynthesis, induces matrix metalloproteinase-13 expression, and solid-tumor cell invasion (2010), Toxicol. Sci., 116, 140-150.
[Tommasi 2011] Tommasi, R.A.; Weiler, S.; McQuire, L.W.; Rogel, O.; Chambers, M.; Clark, K.; Doughty, J.; Fang, J.; Ganu, V.; Grob, J.; Goldberg, R.; Goldstein, R.; Lavoie, S.; Kulathila, R.; Macchia, W.; Melton, R.; Springer, C.; Walker, M.; Zhang, J.; Zhu, L.; Shultz, M. Potent and selective 2-naphthylsulfonamide substituted hydroxamic acid inhibitors of matrix metalloproteinase-13 (2011), Bioorg. Med. Chem. Lett., 21, 6440-6445.
[Vicini 2011] Vicini, P.; Crasc์, L.; Incerti, M.; Ronsisvalle, S.; Cardile, V.; Panico, A. Benzisothiazolyliminothiazolidin-4-ones with chondroprotective properties: Searching for potent and selective inhibitors of MMP-13 (2011), ChemMedChem, 6, 1199-1202.
[Zhang 2010] Zhang, L.; Yang, M.; Yang, D.; Cavey, G.; Davidson, P.; Gibson, G. Molecular interactions of MMP-13 C-terminal domain with chondrocyte proteins (2010), Connect. Tissue Res., 51, 230-239.
[Taylor 2011] Taylor, S.J.; Abeywardane, A.; Liang, S.; Muegge, I.; Padyana, A.K.; Xiong, Z.; Hill-Drzewi, M.; Farmer, B.; Li, X.; Collins, B.; Li, J.X.; Heim-Riether, A.; Proudfoot, J.; Zhang, Q.; Goldberg, D.; Zuvela-Jelaska, L.; Zaher, H.; Li, J.; Farrow, N.A. Fragment-based discovery of indole inhibitors of matrix metalloproteinase-13 (2011), J. Med. Chem., 54, 8174-8187.
[Meierjohann 2010] Meierjohann, S.; Hufnagel, A.; Wende, E.; Kleinschmidt, M.A.; Wolf, K.; Friedl, P.; Gaubatz, S.; Schartl, M. MMP13 mediates cell cycle progression in melanocytes and melanoma cells: in vitro studies of migration and proliferation (2010), Mol. Cancer, 9, 201.
[Waldron 2018] Waldron, A.L.; Schroder, P.A.; Bourgon, K.L.; Bolduc, J.K.; Miller, J.L.; Pellegrini, A.D.; Dubois, A.L.; Blaszkiewicz, M.; Townsend, K.L.; Rieger, S. Oxidative stress-dependent MMP-13 activity underlies glucose neurotoxicity (2018), J. Diabetes Complicat., 32, 249-257 .
[Zhang 2016] Zhang, X.; Wang, J.; Liu, M.; Wang, S.; Zhang, H.; Zhao, Y. Cloning, expression, purification, and characterization of the catalytic domain of sika deer MMP-13 (2016), Protein Expr. Purif., 127, 16-21 .